Pathway: L-proline biosynthesis
Organism: Bos taurus (Bovine)

Class: Amino-acid biosynthesis

Sub-pathway: L-glutamate 5-semialdehyde from L-ornithine
Step 1 of 1: Ornithine aminotransferase, mitochondrial, gene OAT, UniProt Q3ZCF5, EC 2.6.1.13
  L-ornithine + 2-oxoglutarate <=> L-glutamate 5-semialdehyde + L-glutamate [RHEA:25160]
  Cofactors: pyridoxal 5'-phosphate
  Location: Mitochondrion matrix
  Evidence for the pathway: by similarity

Sub-pathway: L-proline from L-glutamate 5-semialdehyde
Step 1 of 1: Pyrroline-5-carboxylate reductase 1, mitochondrial, gene PYCR1, UniProt Q58DT4, EC 1.5.1.2
  (S)-1-pyrroline-5-carboxylate + NADPH + 2 H(+) => L-proline + NADP(+) [RHEA:14109]
  (S)-1-pyrroline-5-carboxylate + NADH + 2 H(+) => L-proline + NAD(+) [RHEA:14105]
  Location: Mitochondrion
Step 1 of 1: Pyrroline-5-carboxylate reductase 2, gene PYCR2, UniProt Q17QJ7, EC 1.5.1.2
  (S)-1-pyrroline-5-carboxylate + NADPH + 2 H(+) => L-proline + NADP(+) [RHEA:14109]
  (S)-1-pyrroline-5-carboxylate + NADH + 2 H(+) => L-proline + NAD(+) [RHEA:14105]
  Location: Cytoplasm. Mitochondrion
  Function: Oxidoreductase that catalyzes the last step in proline biosynthesis, which corresponds to the reduction of pyrroline-5-carboxylate to L-proline using NAD(P)H. At physiologic concentrations, has higher specific activity in the presence of NADH. Involved in cellular response to oxidative stress. In some cell types, such as erythrocytes, its primary function may be the generation of NADP(+).
Step 1 of 1: Pyrroline-5-carboxylate reductase 3, gene PYCR3, UniProt Q58D08, EC 1.5.1.2
  (S)-1-pyrroline-5-carboxylate + NADPH + 2 H(+) => L-proline + NADP(+) [RHEA:14109]
  (S)-1-pyrroline-5-carboxylate + NADH + 2 H(+) => L-proline + NAD(+) [RHEA:14105]
  Location: Cytoplasm
  Function: Oxidoreductase that catalyzes the last step in proline biosynthesis, which corresponds to the reduction of pyrroline-5-carboxylate (P5C) to L-proline using NAD(P)H. Proline is synthesized from either glutamate or ornithine; both are converted to P5C, and then to proline via pyrroline-5-carboxylate reductases (PYCRs). PYCR3 is exclusively linked to the biosynthesis of proline from ornithine.
  Evidence for the pathway: by similarity
